EC 2.7.1.6: galactokinase (BRENDA) (part 2 of 4)
Reaction: ATP + alpha-D-galactose = ADP + alpha-D-galactose 1-phosphate
kcat/KM in Homo sapiens: 6.3 mM-1 s-1 for alpha-D-galactose (pH 7.5, 37°C, mutant enzyme M60V/M180V/A334S/D268E/G373S) [McAuley 2018b]; 7.3 mM-1 s-1 for alpha-D-galactose (pH 7.5, 37°C, mutant enzyme M60V/M180V/A334S/G373S) [McAuley 2018b]; 8 mM-1 s-1 for alpha-D-galactose (pH 7.5, 37°C, mutant enzyme M185L) [McAuley 2018b]; 8.8 mM-1 s-1 for alpha-D-galactose (pH 7.5, 37°C, mutant enzyme M60V/M180V) [McAuley 2018b]; 10.1 mM-1 s-1 for alpha-D-galactose (pH 7.5, 37°C, mutant enzyme M180V) [McAuley 2018b]; 10.1 mM-1 s-1 for alpha-D-galactose (pH 7.5, 37°C, wild type enzyme) [McAuley 2018b]; 10.9 mM-1 s-1 for alpha-D-galactose (pH 7.5, 37°C, mutant enzyme M60V/M180V/A334S/D268E/R336Q/G373S) [McAuley 2018b]; 15.4 mM-1 s-1 for alpha-D-galactose (pH 7.5, 37°C, mutant enzyme A334S) [McAuley 2018b]; 16.1 mM-1 s-1 for alpha-D-galactose (pH 7.5, 37°C, mutant enzyme M60V/M180V/D268E/A334S/R366Q/G373S/Y379W) [McAuley 2018b]; 17.6 mM-1 s-1 for ATP (pH 7.5, 37°C, mutant enzyme M60V/M180V/D268E/A334S/R366Q/G373S/Y379W, cosubstrate: D-talose) [McAuley 2018b]; 19.4 mM-1 s-1 for ATP (pH 7.5, 37°C, mutant enzyme M60V/M185L/M180V/D268E/A334S/R366Q/G373S/Y379W, cosubstrate: 2-deoxy-D-galactose) [McAuley 2018b]; 20 mM-1 s-1 for alpha-D-galactose (pH 7.5, 37°C, mutant enzyme M60V/M180V/A334S) [McAuley 2018b]; 21.8 mM-1 s-1 for alpha-D-galactose (pH 7.5, 37°C, mutant enzyme M60V) [McAuley 2018b]; 23 mM-1 s-1 for ATP (pH 7.5, 37°C, mutant enzyme M185L, cosubstrate: 2-deoxy-D-galactose) [McAuley 2018b]; 25 mM-1 s-1 for alpha-D-galactose (pH 7.5, 37°C, mutant enzyme G373S) [McAuley 2018b]; 50 mM-1 s-1 for ATP (pH 7.5, 37°C, mutant enzyme Y379W, cosubstrate: 2-deoxy-D-galactose) [McAuley 2018b]; 50 mM-1 s-1 for ATP (pH 7.5, 37°C, mutant enzyme Y379W, cosubstrate: D-galactosamine) [McAuley 2018b]; 67 mM-1 s-1 for ATP (pH 7.5, 37°C, mutant enzyme M60V/M185L/M180V/D268E/A334S/R366Q/G373S/Y379W, cosubstrate: D-galactosamine) [McAuley 2018b]; 91 mM-1 s-1 for D-galactosamine (pH 7.5, 37°C, mutant enzyme M185L/Y379W) [McAuley 2018b]; 110 mM-1 s-1 for ATP (pH 7.5, 37°C, wild-type enzyme, cosubstrate: D-galactosamine) [McAuley 2018b]; 110 mM-1 s-1 for ATP (pH 7.5, 37°C, wild-type enzyme, cosubstrate: D-talose) [McAuley 2018b]; 185 mM-1 s-1 for ATP (pH 7.5, 37°C, mutant enzyme M180V, cosubstrate: alpha-D-galactose) [McAuley 2018b]; 190 mM-1 s-1 for ATP (pH 7.5, 37°C, mutant enzyme G373S, cosubstrate: alpha-D-galactose) [McAuley 2018b]; 190 mM-1 s-1 for ATP (pH 7.5, 37°C, wild-type enzyme, cosubstrate: 2-deoxy-D-galactose) [McAuley 2018b]
kcat/KM in Homo sapiens: 220 mM-1 s-1 for ATP (pH 7.5, 37°C, mutant enzyme M185L/Y379W, cosubstrate: alpha-D-galactose) [McAuley 2018b]; 236 mM-1 s-1 for ATP (pH 7.5, 37°C, mutant enzyme M185L, cosubstrate: alpha-D-galactose) [McAuley 2018b]; 240 mM-1 s-1 for ATP (pH 7.5, 37°C, mutant enzyme D268E, cosubstrate: alpha-D-galactose) [McAuley 2018b]; 270 mM-1 s-1 for ATP (pH 7.5, 37°C, mutant enzyme M60V, cosubstrate: alpha-D-galactose) [McAuley 2018b]; 270 mM-1 s-1 for ATP (pH 7.5, 37°C, mutant enzyme R366Q, cosubstrate: alpha-D-galactose) [McAuley 2018b]; 390 mM-1 s-1 for ATP (pH 7.5, 37°C, mutant enzyme M60V/M180V/A334S/D268E/R336Q/G373S, cosubstrate: alpha-D-galactose) [McAuley 2018b]; 390 mM-1 s-1 for ATP (pH 7.5, 37°C, mutant enzyme M60V/M180V/D268E/A334S/R366Q/G373S/Y379W, cosubstrate: 2-deoxy-D-galactose) [McAuley 2018b]; 430 mM-1 s-1 for ATP (pH 7.5, 37°C, wild type enzyme, cosubstrate: alpha-D-galactose) [McAuley 2018b]; 550 mM-1 s-1 for ATP (pH 7.5, 37°C, mutant enzyme A334S, cosubstrate: alpha-D-galactose) [McAuley 2018b]; 550 mM-1 s-1 for ATP (pH 7.5, 37°C, mutant enzyme M60V/M180V/D268E/A334S/R366Q/G373S/Y379W, cosubstrate: alpha-D-galactose) [McAuley 2018b]; 600 mM-1 s-1 for ATP (pH 7.5, 37°C, mutant enzyme M60V/M180V/D268E/A334S/R366Q/G373S/Y379W, cosubstrate: D-galactosamine) [McAuley 2018b]; 620 mM-1 s-1 for ATP (pH 7.5, 37°C, mutant enzyme M60V/A334S, cosubstrate: alpha-D-galactose) [McAuley 2018b]; 680 mM-1 s-1 for ATP (pH 7.5, 37°C, mutant enzyme M60V/M180V/A334S/D268E/G373S, cosubstrate: alpha-D-galactose) [McAuley 2018b]; 950 mM-1 s-1 for ATP (pH 7.5, 37°C, mutant enzyme M185L/Y379W, cosubstrate: D-galactosamine) [McAuley 2018b]; 1000 mM-1 s-1 for ATP (pH 7.5, 37°C, mutant enzyme M60V/M185L/M180V/D268E/A334S/R366Q/G373S/Y379W) [McAuley 2018b]; 1360 mM-1 s-1 for ATP (pH 7.5, 37°C, mutant enzyme Y379W, cosubstrate: alpha-D-galactose) [McAuley 2018b]; 1430 mM-1 s-1 for ATP (pH 7.5, 37°C, mutant enzyme M60V/M180V, cosubstrate: alpha-D-galactose) [McAuley 2018b]; 2000 mM-1 s-1 for ATP (pH 7.5, 37°C, mutant enzyme M60V/M180V/A334S, cosubstrate: alpha-D-galactose) [McAuley 2018b]; 3000 mM-1 s-1 for ATP (pH 7.5, 37°C, mutant enzyme M60V/M180V/A334S/G373S, cosubstrate: alpha-D-galactose) [McAuley 2018b]
Specific activity in Homo sapiens: 0.0812 µmol/min/mg [Blume 1975]; 1.62 µmol/min/mg (enzyme from erythrocyte) [Stambolian 1985]; 1.737 µmol/min/mg (enzyme from placenta) [Stambolian 1985]; 0.15 µmol/min/mg [Srivastava 1972]
Function in Homo sapiens: drug target (possible drug target in the treatment of type I galactosemia) [McAuley 2017]; metabolism (the enzyme catalyses the first committed step in the Leloir pathway) [McAuley 2017]; malfunction (galactosemia type 2 is an autosomal recessive disorder characterized by the deficiency of galactokinase enzyme due to missense mutations in GALK1 gene, which is associated with various manifestations such as hypergalactosemia and formation of cataracts. Systematically searched for the mutations that have been reported in the GALK1 protein that cause galactosemia type 2. Genetic variations form the basis of the evolution; however, not all genetic mutations are disease-causing) [P 2018]; drug target (a pharmacological inhibitor of galactokinase is hypothesized to be therapeutic strategy for treating galactosemia by reducing production of alpha-D-galactose 1-phosphate) [Hu 2019]
Expression in Homo sapiens: up-regulated (enhanced gene expression caused by a nucleotide variation within GALKI promoter (c.-22T>C mutation)) [Park 2009]
Source tissue in Homo sapiens: erythrocyte (activity is high at birth and decrases so that by the age of approximately 4 years it reaches the adult value) [Blume 1975]; erythrocyte [Blume 1971, Stambolian 1985, Srivastava 1972]; placenta [Stambolian 1985, Srivastava 1972]
Variants in Homo sapiens: G349S (drastic reduction of activity when expressed in COS cells, missense mutation causes GALK deficiency) [Asada 1999]; the two deletions, of 410delG and 509-510delGT , occur at the nucleotide repeats GGGGGG and GTGTGT, respectively and result in in-frame nonsense codons at amino acids 163 and 201. These mutations arise by slipped strand mispairing [Asada 1999]; R256W (drastic reduction of activity when expressed in COS cells, missense mutation causes GALK deficiency) [Asada 1999]; T344M (drastic reduction of activity when expressed in COS cells, missense mutation causes GALK deficiency) [Asada 1999]; A198V (GALK variant associated with an A198V mutation in three infants with mild GALK deficiency. Km-values from healthy and mutant individuals are similar. The variant A198V probably originates in Japanese and Korean ancestors and is one of the genetic factors that cause cataract in elderly individuals) [Okano 2001]; A198V (very similar kinetic parameters to the wild-type enzyme) [Timson 2003a]; A384P (mutant enzyme is not present in the soluble fraction after sonication and can not be purified) [Timson 2003a]; C32M (mutant enzyme is not present in the soluble fraction after sonication and can not be purified) [Timson 2003a]; G346S (mutant enzyme shows substantial reduction in turnover number. Lower specificity constant for galactose than wild-type enzyme) [Timson 2003a]; G347S (mutant enzyme shows substantial reduction in turnover number, increase in Km-value for galactose. Lower specificity constant for galactose than wild-type enzyme) [Timson 2003a]; G349S (lower specificity constant for galactose than wild-type enzyme. Lower specificity constant for galactose than wild-type enzyme) [Timson 2003a]; G36R (mutant enzyme is not present in the soluble fraction after sonication and can not be purified) [Timson 2003a]; H44Y (increrase in Km-value for galactose compared to wild-type. Lower specificity constant for galactose than wild-type enzyme) [Timson 2003a]; P28T (mutant enzyme is not present in the soluble fraction after sonication and can not be purified) [Timson 2003a]; T288M (mutant enzyme is not present in the soluble fraction after sonication and can not be purified) [Timson 2003a]; D46A (no detectable activity) [Timson 2003b]; E43A (minor changes in kinetic parameters) [Timson 2003b]; E43G (10fold drop in turnover number) [Timson 2003b]; E43G/H44I (not soluble) [Timson 2003b]; H44A (not soluble) [Timson 2003b]; H44I (not soluble) [Timson 2003b]
Variants in Homo sapiens: E174Q (no detectable activity, less stable enzyme) [McAuley 2017]; R105M (modest reduction in activity with little change in stability) [McAuley 2017]; R228M (interaction with both ATP and galactose is affected. The variant is significantly less stable than the wild-type protein) [McAuley 2017]; E244S (significantly increased (5fold) Michaelis constant for ATP, indicating that this variation impacts on the interaction of the protein with ATP. Significantly increased Michaelis constants for galactose. Turnover number is significantly increased) [McAuley 2018a]; E245S (catalyzes less efficiently the phosphorylation of galactose than the wild-type enzyme. Significantly increased Michaelis constants for galactose. Turnover number is significantly increased) [McAuley 2018a]; L231S (catalyzes less efficiently the phosphorylation of galactose than the wild-type enzyme. Reduced turnover and decreased catalytic efficiency with the substrates 2-deoxy-D-galactose and ATP) [McAuley 2018a]; Q242S (the turnover number and the catalytic efficiency with ATP (cosubstrate 2-deoxy-D-galactose) are increased. Inactive with D-galactosamine. Turnover number is significantly increased) [McAuley 2018a]; M185L (statistically significantly increased catalytic turnover, with corresponding increases in the Michaelis constants for both substrates ATP and alpha-D-galactose. The specificity constants for galactose and ATP are not significantly changed. This variant is significantly less thermally stable than the wild-type protein and is less resistant to denaturation by urea) [McAuley 2018b]; M60V/M180V (modest, but significant, increase in the melting temperature compared to the wild type, but no change in the turnover number) [McAuley 2018b]; M60V/M180V/A334S (none of the steady state kinetic parameters is significantly altered. The variant has significantly increased thermal stability) [McAuley 2018b]; M60V/M180V/A334S/D268E/G373S (increase in thermal stability, but no significant change in the kinetic parameters) [McAuley 2018b]; M60V/M180V/A334S/G373S (increase in thermal stability, but no significant change in the kinetic parameters) [McAuley 2018b]; M60V/M180V/D268E/A334S/R366Q/G373S (mutant enzyme with increased thermal stability and increased turnover towards some substrates. The conformation of the protein is altered at key sites. The number of salt bridges and hydrogen bonds is increased. More stable towards denaturation by urea) [McAuley 2018b]; Y379W (a variant with greater substrate promiscuity than wild-type enzyme) [McAuley 2018b]
Variants in Homo sapiens: A198V (a loss of stability and function is predicted by molecular docking and simulation modeling) [P 2018]; L139P (a loss of stability and function is predicted by molecular docking and simulation modeling) [P 2018]; P28T (a loss of stability and function is predicted by molecular docking and simulation modeling) [P 2018]
Subunits in Homo sapiens: dimer (2 * 26000, SDS-PAGE) [Blume 1975]; dimer (2 * 25000-27000, SDS-PAGE) [Blume 1971]; monomer (1 * 38000, SDS-PAGE) [Stambolian 1985]
Molecular weight in Homo sapiens: 26000 Da (2 * 26000, SDS-PAGE) [Blume 1975]; 55000 Da (gel filtration) [Blume 1975]; 53000-57000 Da (gel filtration) [Blume 1971]; 37000-38000 Da (gel filtration) [Stambolian 1985]; 38000 Da (1 * 38000, SDS-PAGE) [Stambolian 1985]; 58000 Da (gel filtration) [Srivastava 1972]
pH optimum in Homo sapiens: 7.8 [Blume 1975]; 7.7-7.9 (Tris-glycine-NaH2PO4 buffer) [Blume 1971]; 7.6 [Srivastava 1972]
pI in Homo sapiens: 5.7 (isoelectric focusing in a pH 5-8 stabilized sucrose gradient) [Blume 1975]; 5.7 (isoelectric focusing) [Blume 1971, Stambolian 1985]; 5.8 (isoelectric focusing) [Srivastava 1972]
Thermal stability in Homo sapiens: 30 °C (10 min, no loss of activity) [Srivastava 1972]; 50 °C (10 min, 25% loss of activity) [Srivastava 1972]; 60 °C (10 min, 60% loss of activity) [Srivastava 1972]; 51.3 °C (Tm-value, mutant enzyme R228K) [McAuley 2017]; 51.68 °C (Tm-value, mutant enzyme R228M) [McAuley 2017]; 52.5 °C (Tm-value, mutant enzyme E174Q) [McAuley 2017]; 55.13 °C (Tm-value, mutant enzyme E174D) [McAuley 2017]; 55.42 °C (Tm-value, mutant enzyme R105M) [McAuley 2017]; 55.72 °C (Tm-value, wild-type enzyme) [McAuley 2017]; 52.7 °C (Tm-value, mutant enzyme Q242S) [McAuley 2018a]; 54 °C (Tm-value, mutant enzyme E245S) [McAuley 2018a]; 55.1 °C (Tm-value, mutant enzyme E244S) [McAuley 2018a]; 55.8 °C (Tm-value, mutant enzyme L231S) [McAuley 2018a]; 56.1 °C (Tm-value, wild-type enzyme) [McAuley 2018a]; 50.33 °C (Tm-value, mutant enzyme M185L/Y379W) [McAuley 2018b]; 50.51 °C (Tm-value, mutant enzyme M185L) [McAuley 2018b]; 52.07 °C (Tm-value, mutant enzyme Y379W) [McAuley 2018b]; 52.31 °C (Tm-value, mutant enzyme A334S/M60V) [McAuley 2018b]; 52.31 °C (Tm-value, mutant enzyme D268E) [McAuley 2018b]; 53.83 °C (Tm-value, mutant enzyme M60V/M185L/M180V/D268E/A334S/R366Q/G373S/Y379W) [McAuley 2018b]; 54.41 °C (Tm-value, mutant enzyme A334S) [McAuley 2018b]; 55.01 °C (Tm-value, mutant enzyme G373S) [McAuley 2018b]; 55.17 °C (Tm-value, mutant enzyme M180V) [McAuley 2018b]; 55.74 °C (Tm-value, wild type enzyme) [McAuley 2018b]; 55.81 °C (Tm-value, mutant enzyme R366Q) [McAuley 2018b]; 55.93 °C (Tm-value, mutant enzyme M60V) [McAuley 2018b]; 57.14 °C (Tm-value, mutant enzyme M60V/M180V/D268E/A334S/R366Q/G373S/Y379W) [McAuley 2018b]; 57.7 °C (Tm-value, mutant enzyme M60V/M180V) [McAuley 2018b]; 58.08 °C (Tm-value, mutant enzyme M180V/M60V/A334S) [McAuley 2018b]; 58.09 °C (Tm-value, mutant enzyme M180V/M60V/A334S/G373S/D268E) [McAuley 2018b]; 58.11 °C (Tm-value, mutant enzyme M180V/M60V/A334S/G373S) [McAuley 2018b]; 58.12 °C (Tm-value, mutant enzyme M60V/M180V/A334S/D268E/R336Q/G373S) [McAuley 2018b]
Stability in Homo sapiens: dithiothreitol protects the enzyme better than 2-mercaptoethanol against denaturation on storage at 4°C [Srivastava 1972]
Storage in Homo sapiens: 4°C, 3.0 M ammonium sulfate, 10% loss of activity after 6 d [Blume 1975]; -20°C, unstable in 0.01 M KH2PO4-K2HPO4, pH 7.2 buffer, 0.01 M MgCl2, 1 mM dithiothreitol, 0.2 mM ATP without glycerol [Stambolian 1985]; 4°C, 0.01 M KH2PO4-K2HPO4, pH 7.2 buffer, 0.01 M MgCl2, 1 mM dithiothreitol, about 40% loss of activity after 24 h [Stambolian 1985]
Organic solvents in Homo sapiens: urea (the wild-type protein gives a discrete band up to 1 M urea. Mutant enzyme L231S behaves in a similar manner. Q242S is stable up to 0.5 M urea. E244S and E245S are unstable under these conditions even in the absence of urea, indicating a large effect of these variants on the protein, consistent with the molecular dynamics analysis of these two variants) [McAuley 2018a]; urea (37°C, 30 min, the mutant enzyme M60V/M180V/D268E/A334S/R366Q/G373S is more stable towards urea than the wild-type enzyme) [McAuley 2018b]
Crystal structure in Homo sapiens: in complex with D-galactose and adenosine 5-(beta,gamma-imino)-triphosphate [Thoden 2005a]
Cloning in Homo sapiens: mutant and wild-type cDNA introduced into COS cells [Asada 1999]; expression in Escherichia coli [Timson 2003a]; expression in COS7 cells [Park 2007]; expression in Escherichia coli HMS174(DE3) [McAuley 2017, McAuley 2018a]
Purification in Homo sapiens: recombinant enzyme [Wierenga 2008]
Application in Homo sapiens: medicine (analysis of residues involved in type II galactosemia within three-dimensional architecture of enzyme) [Thoden 2005a]; medicine (identification of five mutations of GALK1 gene in five unrelated Korean patients with GALK deficiency and investigaion of their biochemical characteristics using mammalian cell expression studies. Four missense mutations (p.G137R, p.R256W, p.R277Q, and p.V281M) and one small insertion (c.850_851insG) are identified. Among four patients with severely reduced GALK activity, two are found to be homozygotes for p.R256W and the other two are compound heterozygotes for different molecular defects (p.G137R/p.R277Q and p.V281M/c.850_851insG). One patient with moderately decreased GALK activity is heterozygous for p.R256W. Expression analysis in Cos7 cells confirms that each of the mutations results in reduction of GALK activity and causes GALK deficiency) [Park 2007]; medicine (in primary fibroblasts of patients suffering Classic Galactosemia, inhibitor 2-(1,3-benzoxazol-2-ylamino)-4-(4-chloro-1H-pyrazol-3-yl)-4,6,7,8-tetrahydroquinazolin-5(1H)-one is able to lower galactose 1-phosphate levels without significant effect on viability of cells) [Liu 2015]; medicine (the enzyme has biotechnological potential in enzyme replacement therapy for type II galactosaemia) [McAuley 2018b]
Names used in Homo sapiens: GALK [Wierenga 2008]; GALK1 [Park 2007, P 2018, Hu 2019]; galactokinase [Park 2009]; galactokinase 1 [P 2018]

Protein in Rattus norvegicus: studied in [Chu 2009]
Substrates and products in Rattus norvegicus: 2-amino-2-deoxy-D-galactose + ATP -> 2-amino-2-deoxy-D-galactose 1-phosphate + ADP [Chu 2009]; 2-deoxy-D-galactose + ATP -> 2-deoxy-D-galactose 1-phosphate + ADP [Chu 2009]; 3-deoxy-D-galactose + ATP -> ? [Chu 2009]; alpha-D-galactose + ATP -> alpha-D-galactose 1-phosphate + ADP [Chu 2009]; D-fucose + ATP -> ? [Chu 2009]; D-galactosamine + ATP -> ? [Chu 2009]; D-talose + ATP -> alpha-D-talose 1-phosphate + ADP [Chu 2009]
Inhibitors (-) in Rattus norvegicus: amikacin [Chu 2009]; AMP [Chu 2009]; bromo alpha-D-galactopyranoside [Chu 2009]; fluoro alpha-D-galactopyranoside [Chu 2009]; galactose-1-phosphate [Chu 2009]; genistein [Chu 2009]; gentamycin [Chu 2009]; kanamycin A [Chu 2009]; neomycin [Chu 2009]; paromycin [Chu 2009]; quercetin [Chu 2009]; tobramycin [Chu 2009]
Ki in Rattus norvegicus: 0.0225 mM for quercetin [Chu 2009]; 0.0739 mM for genistein [Chu 2009]; 10.2 mM for AMP [Chu 2009]
IC50 in Rattus norvegicus: 0.86 mM for fluoro alpha-D-galactopyranoside [Chu 2009]; 4.4 mM for bromo alpha-D-galactopyranoside [Chu 2009]; 7.2 mM for tobramycin [Chu 2009]; 16.8 mM for Galactose 1-phosphate [Chu 2009]; 20 mM for kanamycin A [Chu 2009]; 30 mM for neomycin [Chu 2009]; 36.6 mM for gentamycin [Chu 2009]; 49.9 mM for amikacin [Chu 2009]; 67.3 mM for paromycin [Chu 2009]
KM in Rattus norvegicus: 0.0948 mM for ATP (wild-type protein) [Chu 2009]; 0.136 mM for ATP (Y236F mutant protein) [Chu 2009]; 0.152 mM for ATP (R37A mutant protein) [Chu 2009]; 0.698 mM for alpha-D-galactose (wild-type protein) [Chu 2009]; 0.755 mM for ATP (Y109F mutant protein) [Chu 2009]; 0.784 mM for alpha-D-galactose (R37A mutant protein) [Chu 2009]; 0.823 mM for alpha-D-galactose (Y109F mutant protein) [Chu 2009]; 0.986 mM for alpha-D-galactose (Y236F mutant protein) [Chu 2009]; 1.118 mM for alpha-D-galactose (Y109H mutant protein) [Chu 2009]; 3.83 mM for ATP (Y109H mutant protein) [Chu 2009]
kcat in Rattus norvegicus: 0.05 s-1 for alpha-D-galactose (R37A mutant protein) [Chu 2009]; 0.1 s-1 for alpha-D-galactose (Y109F mutant protein) [Chu 2009]; 0.1 s-1 for alpha-D-galactose (Y109H mutant protein) [Chu 2009]; 0.12 s-1 for alpha-D-galactose (Y236F mutant protein) [Chu 2009]; 0.65 s-1 for alpha-D-galactose (wild-type protein) [Chu 2009]
kcat/KM in Rattus norvegicus: 0.00057 mM-1 s-1 for D-fucose (Y236F mutant protein) [Chu 2009]; 0.00062 mM-1 s-1 for D-fucose (R37A mutant protein) [Chu 2009]; 0.0022 mM-1 s-1 for 2-amino-2-deoxy-D-galactose (R37A mutant protein) [Chu 2009]; 0.0027 mM-1 s-1 for 2-amino-2-deoxy-D-galactose (Y236F mutant protein) [Chu 2009]; 0.0047 mM-1 s-1 for D-fucose (wild-type protein) [Chu 2009]; 0.0052 mM-1 s-1 for D-talose (R37A mutant protein) [Chu 2009]; 0.012 mM-1 s-1 for D-fucose (Y109F mutant protein) [Chu 2009]; 0.013 mM-1 s-1 for D-galactosamine (Y236F mutant protein) [Chu 2009]; 0.019 mM-1 s-1 for 2-deoxy-D-galactose (R37A mutant protein) [Chu 2009]; 0.019 mM-1 s-1 for D-talose (Y109H mutant protein) [Chu 2009]; 0.024 mM-1 s-1 for 3-Deoxy-D-galactose (Y109F mutant protein) [Chu 2009]; 0.026 mM-1 s-1 for 2-amino-2-deoxy-D-galactose (Y109F mutant protein) [Chu 2009]; 0.026 mM-1 s-1 for D-fucose (Y109H mutant protein) [Chu 2009]; 0.026 mM-1 s-1 for 2-deoxy-D-galactose (Y109H mutant protein) [Chu 2009]; 0.028 mM-1 s-1 for 3-Deoxy-D-galactose (Y109H mutant protein) [Chu 2009]; 0.031 mM-1 s-1 for D-talose (Y109F mutant protein) [Chu 2009]; 0.032 mM-1 s-1 for 2-amino-2-deoxy-D-galactose (wild-type protein) [Chu 2009]; 0.037 mM-1 s-1 for 3-Deoxy-D-galactose (R37A mutant protein) [Chu 2009]; 0.037 mM-1 s-1 for 2-deoxy-D-galactose (Y109F mutant protein) [Chu 2009]; 0.041 mM-1 s-1 for 3-Deoxy-D-galactose (Y236F mutant protein) [Chu 2009]; 0.047 mM-1 s-1 for 2-deoxy-D-galactose (Y236F mutant protein) [Chu 2009]; 0.047 mM-1 s-1 for D-galactosamine (Y109H mutant protein) [Chu 2009]; 0.054 mM-1 s-1 for 3-Deoxy-D-galactose (wild-type protein) [Chu 2009]; 0.057 mM-1 s-1 for D-talose (Y236F mutant protein) [Chu 2009]; 0.059 mM-1 s-1 for 2-amino-2-deoxy-D-galactose (Y109H mutant protein) [Chu 2009]; 0.06 mM-1 s-1 for D-galactosamine (Y109F mutant protein) [Chu 2009]; 0.064 mM-1 s-1 for alpha-D-galactose (R37A mutant protein) [Chu 2009]; 0.066 mM-1 s-1 for D-galactosamine (R37A mutant protein) [Chu 2009]; 0.089 mM-1 s-1 for alpha-D-galactose (Y109H mutant protein) [Chu 2009]; 0.12 mM-1 s-1 for alpha-D-galactose (Y109F mutant protein) [Chu 2009]; 0.122 mM-1 s-1 for alpha-D-galactose (Y236F mutant protein) [Chu 2009]; 0.14 mM-1 s-1 for D-talose (wild-type protein) [Chu 2009]; 0.237 mM-1 s-1 for 2-deoxy-D-galactose (wild-type protein) [Chu 2009]; 0.615 mM-1 s-1 for D-galactosamine (wild-type protein) [Chu 2009]; 0.93 mM-1 s-1 for alpha-D-galactose (wild-type protein) [Chu 2009]
Specific activity in Rattus norvegicus: 0.07 µmol/min/mg (R37A mutant protein, substrate: galactose) [Chu 2009]; 0.14 µmol/min/mg (Y109F mutant protein, substrate: galactose) [Chu 2009]; 0.17 µmol/min/mg (Y236F mutant protein, substrate: galactose) [Chu 2009]; 0.91 µmol/min/mg (wild-type protein, substrate: galactose) [Chu 2009]; 1.14 µmol/min/mg (Y109H mutant protein, substrate: galactose) [Chu 2009]
Source tissue in Rattus norvegicus: liver [Chu 2009]
Variants in Rattus norvegicus: D186A (residue D186 interacts with galactose, possible catalytic residue, no activity of mutant enzyme) [Chu 2009]; D186E (residue D186 interacts with galactose, possible catalytic residue, no activity of mutant enzyme) [Chu 2009]; D186N (residue D186 interacts with galactose, possible catalytic residue, no activity of mutant enzyme) [Chu 2009]; R37A (residue R37 interacts with galactose) [Chu 2009]; Y109F (residue Y109interacts with ATP) [Chu 2009]; Y109H (residue Y109interacts with ATP) [Chu 2009]; Y236A (residue Y236 interacts with galactose) [Chu 2009]; Y236F (residue Y236 interacts with galactose) [Chu 2009]
Subunits in Rattus norvegicus: x * 43000 Da, SDS-PAGE [Chu 2009]
Molecular weight in Rattus norvegicus: 43000 Da (x * 43000 Da, SDS-PAGE) [Chu 2009]
Cloning in Rattus norvegicus: His-tagged, expressed in Escherichia coli BL21(DE3) [Chu 2009]
Names used in Rattus norvegicus: galactokinase [Chu 2009]

Protein in Saccharomyces cerevisiae: studied in [Wilson 1982, Schell 1977, Schlesinger 1977, Zenke 1996, Thoden 2005b, Hawkins 2006, Sellick 2006, Zacharioudakis 2017]
Natural substrates and products in Saccharomyces cerevisiae: ATP + galactose -> ADP + alpha-D-galactose 1-phosphate (first step in the Leloir pathway for galactose metabolism) [Wilson 1982]; ATP + galactose -> ADP + alpha-D-galactose 1-phosphate [Zenke 1996]; galactokinase Gal1p is a regulator of transcription. Gal1p activates Gal4p, the activator of GAL genes. Gal1p activates Gal4p by direct interaction with the Gal4p inhibitor Gal80p. Interaction requires galactose, adenosine triphosphate and the regulatory function of Gal1p. The gal1p-gal80p complex formation results in the inactivation of Gal80p, thereby transmitting the galactose signal to Gal4p [Zenke 1996]
Substrates and products in Saccharomyces cerevisiae: ATP + D-galactose -> ADP + alpha-D-galactose 1-phosphate [Wilson 1982, Schell 1977, Schlesinger 1977, Zenke 1996, Thoden 2005b, Hawkins 2006, Sellick 2006]; ATP + 2-deoxy-D-galactose -> ADP + 2-deoxy-alpha-D-galactose 1-phosphate [Sellick 2006]; ATP + D-glucose -> ADP + alpha-D-glucose 1-phosphate [Sellick 2006]; L-arabinose, D-fucose, L-glucose, and D-talose are no substrates [Sellick 2006]
Cofactors in Saccharomyces cerevisiae: ATP [Thoden 2005b, Hawkins 2006, Sellick 2006]
KM in Saccharomyces cerevisiae: 0.15 mM for ATP [Wilson 1982]; 0.6 mM for D-galactose [Wilson 1982]; 0.15 mM for ATP (pH 8.0, 30°C) [Schell 1977]; 0.6 mM for D-galactose (pH 8.0, 30°C) [Schell 1977]; 0.038 mM for D-glucose (mutant enzyme D62F, at 30°C) [Sellick 2006]; 0.046 mM for ATP (in the presence of 2-deoxy-D-galactose as a substrate, at 30°C, wild type enzyme) [Sellick 2006]; 0.057 mM for ATP (in the presence of D-galactose as a substrate, wild type enzyme) [Sellick 2006]; 0.107 mM for D-glucose (mutant enzyme D62A, at 30°C) [Sellick 2006]; 0.137 mM for D-glucose (mutant enzyme D62L, at 30°C) [Sellick 2006]; 0.148 mM for D-glucose (mutant enzyme D62H, at 30°C) [Sellick 2006]; 0.225 mM for ATP (in the presence of D-glucose as a substrate, at 30°C, wild type enzyme) [Sellick 2006]; 0.225 mM for D-glucose (wild type enzyme, at 30°C) [Sellick 2006]; 0.271 mM for ATP (mutant enzyme D62L, at 30°C) [Sellick 2006]; 0.296 mM for ATP (mutant enzyme D62F, at 30°C) [Sellick 2006]; 0.34 mM for ATP (mutant enzyme D62A, at 30°C) [Sellick 2006]; 0.371 mM for ATP (mutant enzyme D62H, at 30°C) [Sellick 2006]; 0.539 mM for D-galactose (wild type enzyme, at 30°C) [Sellick 2006]; 29.21 mM for 2-deoxy-D-galactose (wild type enzyme, at 30°C) [Sellick 2006]
kcat in Saccharomyces cerevisiae: 55.8 s-1 for ATP [Wilson 1982]; 55.8 s-1 for D-galactose [Wilson 1982]; 55.8 s-1 for ATP (pH 8.0, 30°C) [Schell 1977]; 55.8 s-1 for D-galactose (pH 8.0, 30°C) [Schell 1977]; 0.007 s-1 for D-glucose (mutant enzyme D62F, at 30°C) [Sellick 2006]; 0.019 s-1 for D-glucose (mutant enzyme D62A, at 30°C) [Sellick 2006]; 0.034 s-1 for D-glucose (wild type enzyme, at 30°C) [Sellick 2006]; 0.037 s-1 for D-glucose (mutant enzyme D62L, at 30°C) [Sellick 2006]; 0.067 s-1 for D-glucose (mutant enzyme D62H, at 30°C) [Sellick 2006]; 3.13 s-1 for 2-deoxy-D-galactose (wild type enzyme, at 30°C) [Sellick 2006]; 4.01 s-1 for 2-deoxy-D-galactose (wild type enzyme, at 30°C) [Sellick 2006]; 22.3 s-1 for D-galactose (wild type enzyme, at 30°C) [Sellick 2006]
Specific activity in Saccharomyces cerevisiae: 38.3 µmol/min/mg [Wilson 1982, Schell 1977]
Function in Saccharomyces cerevisiae: metabolism (bimodal expression of yeast GAL genes is controlled by a long noncoding RNA and a bifunctional galactokinase) [Zacharioudakis 2017]
Variants in Saccharomyces cerevisiae: D62A (abolishes all detectable galactokinase activity but retains the ability to use D-glucose as a substrate) [Sellick 2006]; D62A/Y274A (shows no sugar kinase activity) [Sellick 2006]; D62C (shows no sugar kinase activity) [Sellick 2006]; D62E (shows no detectable sugar kinase activity) [Sellick 2006]; D62F (abolishes all detectable galactokinase activity but retains the ability to use D-glucose as a substrate) [Sellick 2006]; D62G (shows no sugar kinase activity) [Sellick 2006]; D62H (abolishes all detectable galactokinase activity but retains the ability to use D-glucose as a substrate) [Sellick 2006]; D62I (shows no sugar kinase activity) [Sellick 2006]; D62K (shows no detectable sugar kinase activity) [Sellick 2006]; D62L (abolishes all detectable galactokinase activity but retains the ability to use D-glucose as a substrate) [Sellick 2006]; D62M (shows no sugar kinase activity) [Sellick 2006]; D62N (shows no detectable sugar kinase activity) [Sellick 2006]; D62P (shows no sugar kinase activity) [Sellick 2006]; D62Q (shows no sugar kinase activity) [Sellick 2006]; D62R (shows no sugar kinase activity) [Sellick 2006]; D62S (shows no sugar kinase activity) [Sellick 2006]; D62T (shows no sugar kinase activity) [Sellick 2006]; D62V (shows no sugar kinase activity) [Sellick 2006]; D62W (shows no sugar kinase activity) [Sellick 2006]; D62Y (shows no sugar kinase activity) [Sellick 2006]; R53A/D217A (shows no sugar kinase activity) [Sellick 2006]
Subunits in Saccharomyces cerevisiae: monomer (1 * 58000, SDS-PAGE) [Wilson 1982]; monomer (1 * 60000, SDS-PAGE) [Wilson 1982]; monomer (x-ray crystallography) [Thoden 2005b]
Molecular weight in Saccharomyces cerevisiae: 58000 Da (equilibrium sedimentation, sucrose density gradient centrifugation) [Wilson 1982, Schell 1977]; 60000 Da (1 * 60000, SDS-PAGE) [Wilson 1982]; determination of Leloir pathway [Schlesinger 1977]
pH optimum in Saccharomyces cerevisiae: 8 [Wilson 1982]; 8-9 [Schell 1977]
pH range in Saccharomyces cerevisiae: 7-9 (pH-optimum at pH 8 with a sharp drop in activity above pH 9.0 and a more gradual drop below pH 7.0) [Wilson 1982, Schell 1977]
pH stability in Saccharomyces cerevisiae: 5.4-8.8 (24 h, less than 20% loss of activity) [Wilson 1982]
Stability in Saccharomyces cerevisiae: overnight dialysis at pH above 9.2 or below pH 5.5 results in loss of all enzymatic activity [Schell 1977]
Storage in Saccharomyces cerevisiae: -80°C, less than 20% loss of activity after 6 months [Wilson 1982, Schell 1977]
Crystal structure in Saccharomyces cerevisiae: hanging drop vapour diffusion method using 18-25% poly(ethylene glycol) 8000 containing 200 mM LiCl buffered with 100 mM MES3 (pH 6.0) and enzyme concentrations of 15.0 mg/ml and 5 mM Mg-adenosine 5'-(beta, gamma-imido)triphosphate [Thoden 2005b]
Cloning in Saccharomyces cerevisiae: expressed in Escherichia coli DH5alpha cells [Thoden 2005b]
Purification in Saccharomyces cerevisiae: nickel-nitrilotriacetic acid-agarose chromatography and Resource-Q column chromatography [Thoden 2005b]; Ni2+-nitrilotriacetic acid-agarose column chromatography [Sellick 2006]
Names used in Saccharomyces cerevisiae: Gal1p [Thoden 2005b, Hawkins 2006, Sellick 2006, Zacharioudakis 2017]

References:
[Wilson 1982] Wilson, D.B.; Schell, M.A. Galactokinase from Saccharomyces cerevisiae (1982), Methods Enzymol., 90, 30-35.
[Blume 1975] Blume, K.G.; Beutler, E. Galactokinase from human erythrocytes (1975), Methods Enzymol., 42C, 47-53.
[Blume 1971] Blume, K.G.; Beutler, E. Purification and properties of galactokinase from human red blood cells (1971), J. Biol. Chem., 246, 6507-6510.
[Schell 1977] Schell, M.A.; Wilson, D.B. Purification and properties of galactokinase from Saccharomyces cerevisiae (1977), J. Biol. Chem., 252, 1162-1166.
[Stambolian 1985] Stambolian, D.; Scarpino-Myers, V.; Harris, H. Purification of human galactokinase and evidence for its existence as a monomer form (1985), Biochim. Biophys. Acta, 831, 306-312.
[Schlesinger 1977] Schlesinger, D.H.; Schell, M.A.; Wilson, D.B. The NH2-terminal sequences of galactokinase from Escherichia coli and Saccharomyces cerevisiae (1977), FEBS Lett., 83, 45-47.
[Srivastava 1972] Srivastava, S.K.; Blume, K.G.; Van Loon, C.; Beutler, E. Purification and kinetic properties of galactokinase from human placenta (1972), Arch. Biochem. Biophys., 150, 191-198.
[Asada 1999] Asada, M.; Okano, Y.; Imamura, T.; Suyama, I.; Hase, Y.; Isshiki, G. Molecular characterization of galactokinase deficiency in Japanese patients (1999), J. Hum. Genet., 44, 377-382.
[Okano 2001] Okano, Y.; Asada, M.; Fujimoto, A.; Ohtake, A.; Murayama, K.; Hsiao, K.J.; Choeh, K.; Yang, Y.; Cao, Q.; Reichardt, J.K.; Niihira, S.; Imamura, T.; Yamano, T. A genetic factor for age-related cataract: identification and characterization of a novel galactokinase variant, Osaka, in asians (2001), Am. J. Hum. Genet., 68, 1036-1042.
[Zenke 1996] Zenke, F.T.; Engels, R.; Vollenbroich, V.; Meyer, J.; Hollenberg, C.P.; Breunig, K.D. Activation of Gal4p by galactose-dependent interaction of galactokinase and Gal80p (1996), Science, 272, 1662-1665.
[Timson 2003a] Timson, D.J.; Reece, R.J.; Eur. J. Biochem. 270, 1767-1774 (2003) Functional analysis of disease-causing mutations in human galactokinase
[Timson 2003b] Timson, D.J.; Reece, R.J. Sugar recognition by human galactokinase (2003), BMC Biochem., 4, 16.
[Thoden 2005a] Thoden, J.B.; Timson, D.J.; Reece, R.J.; Holden, H.M. Molecular structure of human galactokinase: implications for type II galactosemia (2005), J. Biol. Chem., 280, 9662-9670.
[Thoden 2005b] Thoden, J.B.; Sellick, C.A.; Timson, D.J.; Reece, R.J.; Holden, H.M. Molecular structure of Saccharomyces cerevisiae Gal1p, a bifunctional galactokinase and transcriptional inducer (2005), J. Biol. Chem., 280, 36905-36911.
[Hawkins 2006] Hawkins, K.M.; Smolke, C.D. The regulatory roles of the galactose permease and kinase in the induction response of the GAL network in Saccharomyces cerevisiae (2006), J. Biol. Chem., 281, 13485-13492.
[Sellick 2006] Sellick, C.A.; Reece, R.J. Contribution of amino acid side chains to sugar binding specificity in a galactokinase, Gal1p, and a transcriptional inducer, Gal3p (2006), J. Biol. Chem., 281, 17150-17155.
[Wierenga 2008] Wierenga, K.J.; Lai, K.; Buchwald, P.; Tang, M. High-throughput screening for human galactokinase inhibitors (2008), J. Biomol. Screen., 13, 415-423.
[Park 2007] Park, H.D.; Bang, Y.L.; Park, K.U.; Kim, J.Q.; Jeong, B.H.; Kim, Y.S.; Song, Y.H.; Song, J. Molecular and biochemical characterization of the GALK1 gene in Korean patients with galactokinase deficiency (2007), Mol. Genet. Metab., 91, 234-238.
[Park 2009] Park, H.; Kim, Y.; Park, K.; Kim, J.; Song, Y.; Song, J. A novel c.-22T>C mutation in GALK1 promoter is associated with elevated galactokinase phenotype (2009), BMC Med. Genet., 10, 29.
[Chu 2009] Chu, X.; Li, N.; Liu, X.; Li, D. Functional studies of rat galactokinase (2009), J. Biotechnol., 141, 142-146.
[Liu 2015] Liu, L.; Tang, M.; Walsh, M.J.; Brimacombe, K.R.; Pragani, R.; Tanega, C.; Rohde, J.M.; Baker, H.L.; Fernandez, E.; Blackman, B.; Bougie, J.M.; Leister, W.H.; Auld, D.S.; Shen, M.; Lai, K.; Boxer, M.B. Structure activity relationships of human galactokinase inhibitors (2015), Bioorg. Med. Chem. Lett., 25, 721-727.
[Zacharioudakis 2017] Zacharioudakis, I.; Tzamarias, D. Bimodal expression of yeast GAL genes is controlled by a long non-coding RNA and a bifunctional galactokinase (2017), Biochem. Biophys. Res. Commun., 486, 63-69 .
[McAuley 2017] McAuley, M.; Huang, M.; Timson, D.J. Insight into the mechanism of galactokinase Role of a critical glutamate residue and helix/coil transitions (2017), Biochim. Biophys. Acta Proteins Proteom., 1865, 321-328 .
[McAuley 2018a] McAuley, M.; Huang, M.; Timson, D.J. Modulation of the mobility of a key region in human galactokinase Impacts on catalysis and stability (2018), Bioorg. Chem., 81, 649-657 .
[McAuley 2018b] McAuley, M.; Mesa-Torres, N.; McFall, A.; Morris, S.; Huang, M.; Pey, A.L.; Timson, D.J. Improving the activity and stability of human galactokinase for therapeutic and biotechnological applications (2018), ChemBioChem, 19, 1088-1095 .
[P 2018] P, S.; Ebrahimi, E.A.; Ghazala, S.A.; D, T.K.; R, S.; Priya Doss C, G.; Zayed, H. Structural analysis of missense mutations in galactokinase 1 (GALK1) leading to galactosemia type-2 (2018), J. Cell. Biochem., 119, 7585-7598 .
[Hu 2019] Hu, X.; Zhang, Y.Q.; Lee, O.W.; Liu, L.; Tang, M.; Lai, K.; Boxer, M.B.; Hall, M.D.; Shen, M. Discovery of novel inhibitors of human galactokinase by virtual screening (2019), J. Comput. Aided Mol. Des., 33, 405-417 .